Text mining of the figure suggests these Homo sapiens genes: PRKACG, ATF1, PRKACA, CREB3L1, PRKACB, MAPK3, PRKAR2A, PRKAR1B, CREB5, MAPK1, CREB3L3, CREB3, ATF2, CREB1, PRKAR2B, CREB3L4, CREM, CREB3L2, PRKAR1A

Caption: Highly simplified schematic of PKA involvement in the AHP reduction after learning. Under normal condition, the Ca2+ influx into the cytosol, via the L-type Ca2+ channel and internal Ca2+ stores, activates the AHP. During learning, activation of monoamine receptors (e.g., noradrenaline, dopamine, serotonin) along with a rise in internal Ca2+ levels activate adenylyl cyclase, causing an increase in cAMP levels leading to PKA activation (reviewed in (, , , ). Activated PKA leads to MAPK/ERK activation of the CREB signaling pathway, ultimately leading to gene transcription and translation. The activated CREB and PKA also lead to a reduction in the AHP. This reduced AHP channel activity, in turn, would lead to a longer duration depolarization, resulting in a longer time window for the continuation of the cAMP/PKA signaling cascade.
Paper: Learning-related postburst afterhyperpolarization reduction in CA1 pyramidal neurons is mediated by protein kinase A. M. Matthew Oh, et al. Proc Natl Acad Sci U S A. 2009 Feb 3;106(5):1620-1625. PMC2635792, F5
Pathway figure: Highly simplified schematic of PKA involvement in the AHP reduction after learning
